Isopentenyl diphosphate biosynthesis via DXP pathway in Gloeothece citriformis (strain PCC 7424) (Cyanothece sp. (strain PCC 7424))

Class: Isoprenoid biosynthesis

Sub-pathway: isopentenyl diphosphate from 1-deoxy-D-xylulose 5-phosphate
Step 1 of 6: 1-deoxy-D-xylulose 5-phosphate reductoisomerase, gene dxr (PCC7424_0289), UniProt B7KAT5, EC 1.1.1.267
  1-deoxy-D-xylulose 5-phosphate + NADPH + H(+) => 2-C-methyl-D-erythritol 4-phosphate + NADP(+) [RHEA:13717]
  Cofactors: Mg(2+), Mn(2+)
  Evidence for the pathway: by sequence model
Step 3 of 6: 4-diphosphocytidyl-2-C-methyl-D-erythritol kinase, gene ispE (PCC7424_4466), UniProt B7K961, EC 2.7.1.148
  4-CDP-2-C-methyl-D-erythritol + ATP = 4-CDP-2-C-methyl-D-erythritol 2-phosphate + ADP + H(+) [RHEA:18437]
  Evidence for the pathway: by sequence model
Step 5 of 6: 4-hydroxy-3-methylbut-2-en-1-yl diphosphate synthase (ferredoxin), gene ispG (PCC7424_5324), UniProt B7KJJ4, EC 1.17.7.1
  (2E)-4-hydroxy-3-methylbut-2-enyl diphosphate + 2 oxidized [2Fe-2S]-[ferredoxin] + H2O = 2-C-methyl-D-erythritol 2,4-cyclic diphosphate + 2 reduced [2Fe-2S]-[ferredoxin] + H(+) [RHEA:26119]
  Cofactors: [4Fe-4S] cluster
  Evidence for the pathway: by sequence model
Step 6 of 6: 4-hydroxy-3-methylbut-2-enyl diphosphate reductase, gene ispH (PCC7424_4926), UniProt B7KEG3, EC 1.17.7.4
  isopentenyl diphosphate + 2 oxidized [2Fe-2S]-[ferredoxin] + H2O = (2E)-4-hydroxy-3-methylbut-2-enyl diphosphate + 2 reduced [2Fe-2S]-[ferredoxin] + 2 H(+) [RHEA:24488]
  dimethylallyl diphosphate + 2 oxidized [2Fe-2S]-[ferredoxin] + H2O = (2E)-4-hydroxy-3-methylbut-2-enyl diphosphate + 2 reduced [2Fe-2S]-[ferredoxin] + 2 H(+) [RHEA:24825]
  Cofactors: [4Fe-4S] cluster
  Evidence for the pathway: by sequence model
